Perilla sequences associated with fatty acid biosynthetic pathway
RNA Sequencing and Coexpression Analysis Reveal Key Genes Involved in α-Linolenic Acid Biosynthesis in Perilla frutescens Seed. Tianyuan Zhang, et al. Int J Mol Sci. 2017 Nov;18(11):2433. PMC5713401, F2

Perilla sequences associated with fatty acid biosynthetic pathway. Each row represents a gene, and each column represents a specimen (stage). Depths of color in the red and blue rectangles indicate higher and lower represents the Z-score RNA expression lever. Identified enzymes include: PDHC: pyruvate dehydrogenase complex; ACCase: acetyl-CoA carboxylase; MAT: malonyl-CoA ACP transacylase; ACP: acyl carrier protein; KAS I, II, III: ketoacyl-ACP synthase I, II, III; KAR: ketoacyl-ACP reductase; HAD: hydroxyacyl-ACP dehydrase; EAR: enoyl-ACP reductase; SAD: stearoyl-ACP desaturase; FAD: fatty acid desaturase; FATA/B: fatty acyl-ACP thioesterase A/B; PCH: palmitoyl-CoA hydrolase; LACS: long-chain acyl-CoA synthetase; FAD2: oleate desaturase (endoplasmic reticulum); FAD3: linoleate desaturase; GK: glycerol kinase: GPDH: glycerol-3-phosphate dehydrogenase; GPAT: glycerol-3-phosphate acyltransferase; LPAT: 1-acylglycerol-3-phosphate acyltransferase; ATS1: glycerol-3-phosphate O-acyltransferase; PP: phosphatidate phosphatase LPIN; DGAT, acyl-CoA: diacylglycerolacyltransferase; PDAT: phospholipid:diacylglycerol acyltransferase; LPCAT: 1-acylglycerol-3-phosphocholine acyltransferase; CPT: diacylglycerol cholinephosphotransferase; PDCT: phosphatidylcholine:diacylglycerol cholinephosphotransferase.
